SBML model, repository matthiaskoenig/sbmlutils: wc.ode

XPP model
This model was converted from XPP ode format to SBML using sbmlutils-0.1.5a6.
# wilson-cowan f(u)=1/(1+exp(-u)) par aee=10,aie=8,aei=12,aii=3,ze=.2,zi=4 par tau=1 i_e(t)=ie0+ie1*sin(w*t) i_i(t)=ii0+ii1*sin(w*t) par ie0=0,ie1=0,w=.25 par ii0=0,ii1=0 init u=.1,v=.05 u'=-u+f(aee*u-aie*v-ze+i_e(t)) v'=(-v+f(aei*u-aii*v-zi+i_i(t)))/tau @ total=40 @ xp=u,yp=v,xlo=-.1,xhi=1,ylo=-.1,yhi=1 done
This file has been produced by sbmlutils.
Copyright © 2017 Matthias Koenig
Redistribution and use of any part of this model, with or without modification, are permitted provided that the following conditions are met:
Redistributions of this SBML file must retain the above copyright notice, this list of conditions and the following disclaimer.
Redistributions in a different form must reproduce the above copyright notice, this list of conditions and the following disclaimer in the documentation and/or other materials provided with the distribution.


Rules and equations
- d(u)/dt = -u + f(aee * u - aie * v - ze + i_e(t))
- d(v)/dt = (-v + f(aei * u - aii * v - zi + i_i(t))) / tau
- (variable not named in the file) = 1 / (1 + exp(-u))
- (variable not named in the file) = ie0 + ie1 * sin(w * t)
- (variable not named in the file) = ii0 + ii1 * sin(w * t)

Functions
- max(x, y) = {x if x > y; otherwise y}
- min(x, y) = {x if x < y; otherwise y}
- heav(x) = {0 if x < 0; 1 if x > 0}

Parameters
aee = 10; aie = 8; aei = 12; aii = 3; ze = 0.2; zi = 4; tau = 1; ie0 = 0; ie1 = 0; w = 0.25; ii0 = 0; ii1 = 0
u = 0.1; v = 0.05